MNXR181400: alcohol dehydrogenase [NAD(P)+]

Reaction: NADH (MNXM10) + (2E)-geranial (MNXM1368412) = NAD(+) (MNXM8) + (+)-isomenthol (MNXM9354)
Not balanced or not checked.
Compounds:
- NADH (MNXM10; chebi:57945), C21H27N7O14P2, charge -2, SMILES NC(=O)C1=CN([C@@H]2O[C@H](COP(=O)([O-])OP(=O)([O-])OC[C@H]3O[C@@H](N4C=NC5=C4N=CN=C5N)[C@H](O)[C@@H]3O)[C@@H](O)[C@H]2O)C=CC1
- (2E)-geranial (MNXM1368412; chebi:16980), C10H16O, charge 0, SMILES CC(C)=CCC/C(C)=C/C=O
- NAD(+) (MNXM8; chebi:57540), C21H26N7O14P2, charge -1, SMILES NC(=O)C1=CC=C[N+]([C@@H]2O[C@H](COP(=O)([O-])OP(=O)([O-])OC[C@H]3O[C@@H](N4C=NC5=C4N=CN=C5N)[C@H](O)[C@@H]3O)[C@@H](O)[C@H]2O)=C1
- (+)-isomenthol (MNXM9354; metacycM:CPD-4944), C10H20O, charge 0, SMILES CC(C)[C@H]1CC[C@@H](C)C[C@@H]1O
EC numbers: 1.1.1.71 (alcohol dehydrogenase [NAD(P)(+)])

The same reaction in each source database:
- ModelSEED rxn36066 (alcohol dehydrogenase [NAD(P)+]; ALCOHOL-DEHYDROGENASE-NADP+-RXN.c.metaexp.CPD-4944_GERANIAL_NAD_NADH; alcohol dehydrogenase [NAD(P)]; alcohol:NAD(P)+ oxidoreductase; aldehyde reductase (NADPH/NADH); retinal reductase): NAD + (+)-isomenthol = NADH + 3 H+ + Geranial
